Reduced cortical thickness
Key event 2210, AOP-Wiki

Level of organisation: Tissue
Upstream events: Decreased proliferation of cortical neural progenitor cells
Downstream events: Increase risk, microcephaly

Part of:
- Retinoic acid receptor agonism during neurodevelopment leading to microcephaly (AOP 523, as key event)